hypothetical protein (PA3074)

Organism: Pseudomonas aeruginosa PAO1
Location: Cytoplasmic Membrane
Specific function: protein binding